4-(4-(3-methylmorpholin-4-yl)-6-(1-(methylsulfonyl)cyclopropyl)pyrimidin-2-yl)-1H-indole
Homo sapiens, Comparative Toxicogenomics Database, MeSH C581009

Interactions in context:
- 4-(4-(3-methylmorpholin-4-yl)-6-(1-(methylsulfonyl)cyclopropyl)pyrimidin-2-yl)-1H-indole inhibits the reaction [Mustard Gas results in increased phosphorylation of CHEK1 protein] (PMID 25448276)
